Revealing the efficacy-toxicity relationship of Fuzi in treating rheumatoid arthritis by systems pharmacology
Revealing the efficacy-toxicity relationship of Fuzi in treating rheumatoid arthritis by systems pharmacology. Wuwen Feng, et al. Sci Rep. 2021;11:23083. PMC8630009, F6

Distribution of the targets of Fuzi on the compressed TNF signaling pathway. The nodes with red star correspond to the targets of Fuzi, and the light blue nodes are targets in TNF signaling pathway. The compressed pathway was obtained from KEGG.

Candidate Homo sapiens genes, from OCR of the figure and alias matching: TNF, TRADD, FADD, NEB, CA1, LIF, FOS, MAX, SELE
